Pathway figure: Efficiency of microbial bio-agents as elicitors in plant defense mechanism under biotic stress: A review
Paper: Efficiency of microbial bio-agents as elicitors in plant defense mechanism under biotic stress: A review. Andleeb Zehra, et al. Curr Res Microb Sci. 2021 Dec;2:100054. PMC8610294, F6

Caption: Activation of signaling cascades in plants after pathogenic infection. PR proteins are diverse proteins induced by different phytopathogens and signaling molecules. After pathogen attack defense signaling pathways (SA and JA) activated which leads to the accumulation of PR proteins and minimizes the pathogen disease. PR genes activated by the accumulation of SA and JA through selective transcription factors NPR1 and MYC, respectively. PR proteins activated SAR pathway which induces the expression of PR1 and PR2 and PR5, while JA pathway expresses PR3, PR4, and PR12 genes in a sequential manner which leads to accumulating local product to provide local acquired resistance (LAR). The pathway indicated that JA signaling triggers resistance against necro-trophic pathogens.
